A 61603
Rattus norvegicus, Comparative Toxicogenomics Database, MeSH C094643

Interactions in context:
- A 61603 binds to and results in increased activity of ADRA1A protein (PMID 10381812, 15872040, 15877108)
- ADRA1A protein results in increased susceptibility to A 61603 (PMID 15877108)
